Versiconal hemiacetal acetate (cpd31148) in ModelSEED biochemistry

formula C20H16O9, charge 0, mass 400.0794; SMILES CC(=O)OCC[C@H]1c2c(cc3c(c2O)C(=O)c2c(O)cc(O)cc2C3=O)O[C@@H]1O; InChIKey DYJNRRXQVSJBAA-LXGOIASLSA-N

Synonyms: (2S,3S)-versiconal hemiacetal acetate; (2S-3S)-3-(2-acetoxyethyl)-2,4,6-trihydroxy-5,10-dioxo-2,3,5,10-tetrahydroanthra[2,3-b]furan-8-olate

KEGG C20505; ChEBI 77975

Formed in:
- NADP + Versiconol acetate <=> NADPH + Versiconal hemiacetal acetate (rxn40208)
- NADPH + O2 + H+ + 1'-Hydroxyversicolorone => H2O + NADP + Versiconal hemiacetal acetate (rxn40268)
Consumed in:
- H2O + Versiconal hemiacetal acetate => Acetate + H+ + Versiconal (rxn40210)